Buformin hydrochloride (JP18)
KEGG drug D02206
Also called: Dibetos-B (TN)

Properties:
Formula: C6H15N5. HCl
Exact mass: 193.1094
Mol weight: 193.68

Efficacy:
Antidiabetic, Hypoglycemic

Targets:
AMPK (PRKAA)

Pathways of the targets:
AMPK signaling pathway (hsa04152)
Insulin signaling pathway (hsa04910)
Adipocytokine signaling pathway (hsa04920)

Interactions:
Drug interaction

Class:
Antidiabetic agent
DG01685  Insulin sensitizer
DG01684  Biguanide antidiabetic
DG02044  Hypoglycemic agent
DG01684  Biguanide antidiabetic

Classification:
Anatomical Therapeutic Chemical (ATC) classification > A ALIMENTARY TRACT AND METABOLISM > A10 DRUGS USED IN DIABETES > A10B BLOOD GLUCOSE LOWERING DRUGS, EXCL. INSULINS > A10BA Biguanides > A10BA03 Buformin
Therapeutic category of drugs in Japan > 3  Agents affecting metabolism > 39  Other agents affecting metabolism > 396  Antidiabetic agents > 3962  Biguanides
Drug groups > Antidiabetic agent > DG01685  Insulin sensitizer > DG01684  Biguanide antidiabetic > DG00114  Buformin
Drug groups > Antidiabetic agent > DG02044  Hypoglycemic agent > DG01684  Biguanide antidiabetic > DG00114  Buformin
Drug classes > Antidiabetic agent > DG01684  Biguanide antidiabetic
Drug classes > Antidiabetic agent > DG02044  Hypoglycemic agent
Target-based classification of drugs > Protein kinases > Serine/threonine kinases > CAMK group > AMPK (PRKAA)
Drugs listed in the Japanese Pharmacopoeia > Chemicals

Comment:
Biguanide
Therapeutic category: 3962
ATC code: A10BA03
Chemical structure group: DG00114

Cross-references:
CAS: 1190-53-0
PubChem: 7849266
LigandBox: D02206
NIKKAJI: J1.884.244K
